Pathway figure: CAR T-Cell Therapy for Patients with Multiple Myeloma: Current Evidence and Challenges
Paper: CAR T-Cell Therapy for Patients with Multiple Myeloma: Current Evidence and Challenges. Matthew J Rendo, et al. Blood Lymphat Cancer. 2022;12:119-136. PMC9439649, F4
Possible Homo sapiens genes, matched automatically to the figure's text: TSC2, TSC1, MTOR, XIAP, PDK1, MDM2, BAD, BID, FOS, ATF2, BCL2, MCL1, CCND1, CCNE1, MEF2C
Possible Mus musculus genes, matched automatically to the figure's text: Tsc2, Tsc1, Mtor, Xiap, Pdk1, Mdm2, Bad, Bid, Fos, Atf2, Bcl2, Mcl1, Ccnd1, Ccne1, Mef2c

Caption: BCMA Signaling Pathway.
